GW 4869
Mus musculus, Comparative Toxicogenomics Database, MeSH C468773

GW 4869 results in increased activity of protein:
- Smpd3 (PMID 12566438)

Effects on cell and tissue processes:
- GW 4869 inhibits the reaction [[Acetaminophen results in increased extracellular exosome biogenesis] which results in decreased cell growth], in Hepatocytes, Cells, Cultured (PMID 30375433)
- GW 4869 inhibits the reaction [Acetaminophen results in increased extracellular exosome biogenesis], in Hepatocytes, Cells, Cultured (PMID 30375433)
- GW 4869 inhibits the reaction [[Acetaminophen results in increased extracellular exosome biogenesis] which results in increased expression of TNF protein], in Hepatocytes, Cells, Cultured (PMID 30375433)
- GW 4869 affects import into cell, in Microglia, Cell Line, Transformed (PMID 35643125)
- [GW 4869 affects import into cell] which results in increased import of amyloid beta-protein (1-42), in Microglia, Cell Line, Transformed (PMID 35643125)
- GW 4869 promotes the reaction [[Methamphetamine affects import into cell] which results in increased import of amyloid beta-protein (1-42)], in Microglia, Cell Line, Transformed (PMID 35643125)
- Methamphetamine promotes the reaction [[GW 4869 affects import into cell] which results in increased import of amyloid beta-protein (1-42)], in Microglia, Cell Line, Transformed (PMID 35643125)
